Candidate Homo sapiens genes, from OCR of the figure and alias matching: IL6, IL10, IL6R, CD14, MYD88, STAT3, IRAK4, IRAK1, TRAF6, TNF, TLR4, IL10RB, TYK2, JAK1, JAK3

Caption: The IL10/IL10R signaling pathway. IL10 signals through heterotetrameric IL10R complex comprising of IL10Rα (IL10R1 in humans) and IL10Rβ (IL10R2 in humans). Binding of IL10 to its receptor leads to JAK1- and TYK2-mediated phosphorylation of STAT3. Following phosphorylation, STAT3 forms a homodimer and undergoes nuclear translocation where it binds to STAT3-binding elements of IL10-responsive genes and drives expression of anti-inflammatory mediators that block various inflammatory pathways. IL10-responsive gene products inhibit TLR4 signaling at the level of IRAK and TRAF6 resulting in reduced NF-κB-mediated expression of IL6, TNF, and IL1 and also inhibit IL6 signaling at the level of gp30 receptor subunit. MyD88, myeloid differentiation primary response gene (88); TLR, toll-like receptor; IRAK, interleukin-1 receptor-associated kinase; TRAF, TNF receptor-associated factor.
Paper: Interleukin 10 Receptor Signaling: Master Regulator of Intestinal Mucosal Homeostasis in Mice and Humans. Dror S. Shouval, et al. Adv Immunol. ;122:177-210. PMC4741283, F1
Pathway figure: IL10/IL10R signaling pathway
